Candidate Homo sapiens genes, from OCR of the figure and alias matching: VDR, SOCS3, STAT1, STAT3
Candidate Mus musculus genes, from OCR of the figure and alias matching: Vdr, Socs3, Stat1, Stat3

Caption: The potential mechanism of 1,25(OH)2D3 in inhibiting inflammatory cytokine expression induced by PEDV in IPEC-J2 cells. In this study, 1,25(OH)2D3 attenuated PEDV-induced inflammatory cytokine expression via suppressing the NF/κB and JAK/STAT signaling pathways.
Paper: 1,25-Dihydroxyvitamin D3 Negatively Regulates the Inflammatory Response to Porcine Epidemic Diarrhea Virus Infection by Inhibiting NF-κB and JAK/STAT Signaling Pathway in IPEC-J2 Porcine Epithelial Cells. Jiwen Yang, et al. Int J Mol Sci. 2022 Sep;23(18):10603. PMC9504568, F10
Pathway figure: 1,25-Dihydroxyvitamin D3 Negatively Regulates the Inflammatory Response to Porcine Epidemic Diarrhea Virus Infection by Inhibiting NFKB and JAK/STAT Signaling Pathway in IPEC-J2 Porcine Epithelial Cells
